MNXR146054: Phosphatidylinositol 4-phosphate 3-kinase

Reaction: ATP (MNXM3) + 1-phosphatidyl-1D-myo-inositol 4-phosphate(3-) (MNXM727361) = ADP (MNXM40333) + 1-phosphatidyl-1D-myo-inositol 3,4-bisphosphate(5-) (MNXM732422)
Not balanced or not checked.
EC numbers: 2.7.1.154 (phosphatidylinositol-4-phosphate 3-kinase)

The same reaction in each source database:
- BiGG PI4P3K_cho (Phosphatidylinositol 4-phosphate 3-kinase): ADP C10H12N5O10P2 + H+ + 1-phosphatidyl-1D-myo-inositol 3,4-bisphosphate(5-) = ATP C10H12N5O13P3 + 1-phosphatidyl-1D-myo-inositol 4-phosphate(3-)
- BiGG PI4P3Kn_cho (Phosphatidylinositol 4-phosphate 3-kinase, nuclear): ADP C10H12N5O10P2 + H+ + 1-phosphatidyl-1D-myo-inositol 3,4-bisphosphate(5-) = ATP C10H12N5O13P3 + 1-phosphatidyl-1D-myo-inositol 4-phosphate(3-)
